Salb-GEM: Purine and Pyrimidine Biosynthesis
Organism: Streptomyces albus J1074
20 reactions and 21 genes.
The model file names no subsystems; reactions are grouped by the subsystem or pathway that their identifiers have in BiGG, VMH, KEGG or MetaCyc, so a group may be only a fragment of its pathway.

1. adenylosuccinate synthase (ADSS), EC 6.3.4.4
   L-Aspartate + GTP + IMP <=> N6-(1,2-Dicarboxyethyl)-AMP + GDP + 2 H+ + Phosphate  (cytoplasm)
   Genes: XNR_3210
   Note: Included by getModelFromHomology

2. adenylsuccinate lyase (ADSL1r), EC 4.3.2.2
   N6-(1,2-Dicarboxyethyl)-AMP <=> AMP + Fumarate  (cytoplasm)
   Genes: XNR_5550
   Note: Included by getModelFromHomology

3. adenylosuccinate lyase (ADSL2r), EC 4.3.2.2
   (S)-2-[5-Amino-1-(5-phospho-D-ribosyl)imidazole-4-carboxamido]succinate <=> 5-Amino-1-(5-Phospho-D-ribosyl)imidazole-4-carboxamide + Fumarate  (cytoplasm)
   Genes: XNR_5550
   Note: Included by getModelFromHomology

4. phosphoribosylaminoimidazolecarboxamide formyltransferase (AICART), EC 2.1.2.3
   10-Formyltetrahydrofolate + 5-Amino-1-(5-Phospho-D-ribosyl)imidazole-4-carboxamide <=> 5-Formamido-1-(5-phospho-D-ribosyl)imidazole-4-carboxamide + 5,6,7,8-Tetrahydrofolate  (cytoplasm)
   Genes: XNR_3870
   Note: Included by getModelFromHomology

5. IMP cyclohydrolase (IMPC), EC 3.5.4.10
   H2O + IMP <=> 5-Formamido-1-(5-phospho-D-ribosyl)imidazole-4-carboxamide  (cytoplasm)
   Genes: XNR_3870
   Note: Included by getModelFromHomology

6. phosphoribosylglycinamide formyltransferase (GARFT), EC 2.1.2.2
   10-Formyltetrahydrofolate + N1-(5-Phospho-D-ribosyl)glycinamide <=> N2-Formyl-N1-(5-phospho-D-ribosyl)glycinamide + H+ + 5,6,7,8-Tetrahydrofolate  (cytoplasm)
   Genes: XNR_3869
   Note: Included by getModelFromHomology

7. phosphoribosylformylglycinamidine synthase (PRFGS), EC 6.3.5.3
   ATP + N2-Formyl-N1-(5-phospho-D-ribosyl)glycinamide + L-Glutamine + H2O => ADP + 2-(Formamido)-N1-(5-phospho-D-ribosyl)acetamidine + L-Glutamate + H+ + Phosphate  (cytoplasm)
   Genes: XNR_2844 and XNR_2845 and XNR_2846
   Note: Included from gap-filling with RAVEN

8. phosphoribosylaminoimidazole synthase (PRAIS), EC 6.3.3.1
   ATP + 2-(Formamido)-N1-(5-phospho-D-ribosyl)acetamidine => ADP + 5-amino-1-(5-phospho-D-ribosyl)imidazole + 2 H+ + Phosphate  (cytoplasm)
   Genes: XNR_2841
   Note: Included by getModelFromHomology

9. aspartate carbamoyltransferase (ASPCT), EC 2.1.3.2
   L-Aspartate + Carbamoyl phosphate <=> N-Carbamoyl-L-aspartate + H+ + Phosphate  (cytoplasm)
   Genes: XNR_5364
   Note: Included by getModelFromHomology

10. dihydroorotase (DHORTS), EC 3.5.2.3
   (S)-Dihydroorotate + H2O <=> N-Carbamoyl-L-aspartate + H+  (cytoplasm)
   Genes: XNR_5365
   Note: Included by getModelFromHomology

11. CTP synthase (glutamine) (CTPS2), EC 6.3.4.2
   ATP + L-Glutamine + H2O + UTP => ADP + CTP + L-Glutamate + 2 H+ + Phosphate  (cytoplasm)
   Genes: XNR_5048
   Note: Included by getModelFromHomology

12. dihydroorotic acid (menaquinone-9) (DHORD5), EC 1.3.3.1
   (S)-Dihydroorotate + Menaquinone 9 => Menaquinol 9 + Orotate  (cytoplasm)
   Genes: XNR_5369
   Note: Included by getModelFromHomology

13. orotate phosphoribosyltransferase (ORPT), EC 2.4.2.10
   Orotidine 5'-phosphate + Diphosphate <=> Orotate + 5-Phospho-alpha-D-ribose 1-diphosphate  (cytoplasm)
   Genes: XNR_3194
   Note: Included by getModelFromHomology

14. glutamine phosphoribosyldiphosphate amidotransferase (GLUPRT), EC 2.4.2.14
   L-Glutamine + H2O + 5-Phospho-alpha-D-ribose 1-diphosphate => L-Glutamate + Diphosphate + 5-Phospho-beta-D-ribosylamine  (cytoplasm)
   Genes: XNR_2842
   Note: Included by getModelFromHomology

15. phosphoribosylglycinamide synthase (PRAGSr), EC 6.3.4.13
   ATP + Glycine + 5-Phospho-beta-D-ribosylamine => ADP + N1-(5-Phospho-D-ribosyl)glycinamide + H+ + Phosphate  (cytoplasm)
   Genes: XNR_2857
   Note: Included by getModelFromHomology

16. IMP dehydrogenase (IMPD), EC 1.1.1.205
   H2O + IMP + NAD+ <=> H+ + NADH + Xanthosine 5'-phosphate  (cytoplasm)
   Genes: (XNR_3806 and XNR_3807) or XNR_5393
   Note: Included by getModelFromHomology

17. Xanthosine-5'-phosphate:ammonia ligase (AMP-forming) (GMPS), EC 6.3.5.2
   ATP + Ammonium + Xanthosine 5'-phosphate => AMP + GMP + 2 H+ + Diphosphate  (cytoplasm)
   Genes: XNR_3821
   Note: Included by getModelFromHomology

18. GMP synthase (GMPS2), EC 6.3.5.2
   ATP + L-Glutamine + H2O + Xanthosine 5'-phosphate => AMP + L-Glutamate + GMP + 2 H+ + Diphosphate  (cytoplasm)
   Genes: XNR_3821
   Note: Included by getModelFromHomology

19. orotidine-5'-phosphate decarboxylase (OMPDC), EC 4.1.1.23
   H+ + Orotidine 5'-phosphate => CO2 + UMP  (cytoplasm)
   Genes: XNR_5370
   Note: Included by getModelFromHomology

20. phosphoribosylaminoimidazolesuccinocarboxamide synthase (PRASCSi), EC 6.3.2.6
   5-amino-1-(5-phospho-D-ribosyl)imidazole-4-carboxylate + L-Aspartate + ATP => (S)-2-[5-Amino-1-(5-phospho-D-ribosyl)imidazole-4-carboxamido]succinate + ADP + H+ + Phosphate  (cytoplasm)
   Genes: XNR_2854
   Note: Included by getModelFromHomology